microRNA: hsa-miR-302a-3p
Species: Homo sapiens
Database: DIANA-TarBase

Experimentally supported targets (64):
ADAM9, AQR, BBS10, BBX, BLCAP, C2CD2, CALM2, CAP1, CDKN1A, CLASP1, CMPK1, CNOT6, CSNK1A1, DEDD, DST, E2F3, ELAVL1, FAM169A, FAM50B, FBXO5, HIVEP1, HMGA2, IER5, INTS14, IPO7,
KIF13A, KIF5B, LCOR, LDLR, MAPK1, MMD, MRPL42, MYCN, NDUFA7, OSBPL8, PDIK1L, POGK, PPP2R2A, PTAR1, PTP4A1, QSER1, RAB11FIP1, RAB12, RAB5IF, RFK, RIF1, RNF10, SACS, SAE1, SCAF8,
SEC23A, SH3BP4, SIRT1, SNX5, SRRM2, STK4, TGIF1, TMEM68, TWF1, UHMK1, WDR1, ZFTA, ZMAT3, ZNRF3
